MNXR200584: reaction in the MetaNetX namespace

Reaction: an L-seryl-[tRNAThr] (MNXM1563105) + H2O (WATER) = L-serine (MNXM737787) + a tRNAThr (MNXM90883)
Not balanced or not checked.
Compounds:
- an L-seryl-[tRNAThr] (MNXM1563105; metacycM:Ser-tRNAThr), C31H40N12O23P3*, charge -2, SMILES [*]OP(=O)([O-])OC[C@H]1O[C@@H](N2C=CC(N)=NC2=O)[C@H](O)[C@@H]1OP(=O)([O-])OC[C@H]1O[C@@H](N2C=CC(N)=NC2=O)[C@H](O)[C@@H]1OP(=O)([O-])OC[C@H]1O[C@@H](N2C=NC3=C(N)N=CN=C32)[C@H](OC(=O)[C@@H]([NH3+])CO)[C@@H]1O
- H2O (WATER; mnx:WATER), H2O, charge 0, SMILES [H]O[H]
- L-serine (MNXM737787; chebi:33384), C3H7NO3, charge 0, SMILES [NH3+][C@@H](CO)C(=O)[O-]
- a tRNAThr (MNXM90883; metacycM:THR-tRNAs), C28H34N11O21P3*, charge -3, SMILES [*]OP(=O)([O-])OC[C@H]1O[C@@H](N2C=CC(N)=NC2=O)[C@H](O)[C@@H]1OP(=O)([O-])OC[C@H]1O[C@@H](N2C=CC(N)=NC2=O)[C@H](O)[C@@H]1OP(=O)([O-])OC[C@H]1O[C@@H](N2C=NC3=C(N)N=CN=C32)[C@H](O)[C@@H]1O
EC numbers: 3.1.1

The same reaction in each source database:
- MetaCyc RXN0-7435: an L-seryl-[tRNAThr] + H2O => a tRNAThr + L-serine + H+
